Pathway figure: Novel Cysteine-Centered Sulfur Metabolic Pathway in the Thermotolerant Methylotrophic Yeast Hansenula polymorpha
Paper: Novel Cysteine-Centered Sulfur Metabolic Pathway in the Thermotolerant Methylotrophic Yeast Hansenula polymorpha . Min Jeong Sohn, et al. PLoS One. 2014;9(6):e100725. PMC4069077, F2
Candidate Homo sapiens genes, from OCR of the figure and alias matching: GSX2, WDTC1, GSX1, CYS1, SH2B2

Caption: The putative sulfur metabolism pathway involved in sulfate assimilation, sulfur amino acid biosynthesis, and the methionine salvage pathway was constructed based on in-house genome information on H. polymorpha DL-1 strain (KRIBB in Korea). The nucleotide sequences of other H. polymorpha genes involved in sulfur assimilation and sulfur amino acid biosynthetic pathway were deposited under accession numbers JN676924-JN676946 ().
